Ortholog: kinesin family member 17
KEGG ortholog K20198
Symbol: KIF17

Pathways:
Motor proteins (map04814)

Functional classification:
KEGG Orthology (KO) > Brite Hierarchies > Protein families: signaling and cellular processes > Cilium and associated proteins
KEGG Orthology (KO) > Brite Hierarchies > Protein families: signaling and cellular processes > Cytoskeleton proteins
Cilium and associated proteins > Primary cilia and associated proteins > Kinesin-2 and associated proteins
Cytoskeleton proteins > Eukaryotic cytoskeleton proteins > Microtubules > Tubulin-binding proteins > Kinesins

Genes in model organisms:
Homo sapiens (human): KIF17
Mus musculus (house mouse): Kif17
Drosophila melanogaster (fruit fly): Kif3C
Caenorhabditis elegans (nematode): osm-3
Rattus norvegicus (rat): Kif17
Danio rerio (zebrafish): kif17

Cross-references:
GO: 0003777

References:
Setou M et al. Kinesin superfamily motor protein KIF17 and mLin-10 in NMDA receptor-containing vesicle transport. Science 288:1796-802 (2000) doi:10.1126/science.288.5472.1796
